sodium arsenate
Homo, Comparative Toxicogenomics Database, MeSH C009277

Effects on cell and tissue processes:
- sodium arsenate results in increased cell death, in Cell Line, Tumor (PMID 23724280)
